Organism: Aquifex aeolicus (strain VF5)

Sub-pathway: glycolate from 2-phosphoglycolate
Step 1 of 1: Phosphoglycolate phosphatase, gene gph (aq_1342), UniProt O67359, EC 3.1.3.18
  2-phosphoglycolate + H2O = glycolate + phosphate [RHEA:14369]
  Cofactors: Mg(2+)
  Function: Specifically catalyzes the dephosphorylation of 2-phosphoglycolate.

Pathway: glycolate biosynthesis (organic acid metabolism) in Aquifex aeolicus (strain VF5).
